MNXR110239: dTDP-3-amino-3,6-dideoxy-alpha-D-glucopyranose:2-oxoglutarate aminotransferase

Reaction: 2-oxoglutarate + dTDP-3-amino-3,6-dideoxy-alpha-D-glucose = dTDP-3-dehydro-6-deoxy-alpha-D-glucose + L-glutamate
Mass and charge balanced.
Compounds:
- 2-oxoglutarate (MNXM1368744; chebi:16810), C5H4O5, charge -2, SMILES O=C([O-])CCC(=O)C(=O)[O-]
- dTDP-3-amino-3,6-dideoxy-alpha-D-glucose (MNXM2224; chebi:63265), C16H26N3O14P2, charge -1, SMILES CC1=CN([C@H]2C[C@H](O)[C@@H](COP(=O)([O-])OP(=O)([O-])O[C@H]3O[C@H](C)[C@@H](O)[C@H]([NH3+])[C@H]3O)O2)C(=O)NC1=O
- dTDP-3-dehydro-6-deoxy-alpha-D-glucose (MNXM2225; chebi:63269), C16H22N2O15P2, charge -2, SMILES CC1=CN([C@H]2C[C@H](O)[C@@H](COP(=O)([O-])OP(=O)([O-])O[C@H]3O[C@H](C)[C@@H](O)C(=O)[C@H]3O)O2)C(=O)NC1=O
- L-glutamate (MNXM741173; chebi:29985), C5H8NO4, charge -1, SMILES [NH3+][C@@H](CCC(=O)[O-])C(=O)[O-]
EC numbers: 2.6.1.89 (dTDP-3-amino-3,6-dideoxy-alpha-D-glucopyranose transaminase)

The same reaction in each source database:
- KEGG R06423 (dTDP-3-amino-3,6-dideoxy-alpha-D-glucopyranose:2-oxoglutarate aminotransferase): 3,6-Dideoxy-3-oxo-dTDP-D-glucose + L-Glutamate <=> dTDP-3-amino-3,6-dideoxy-D-glucose + 2-Oxoglutarate
- MetaCyc RXN-12810: dTDP-3-amino-3,6-dideoxy-alpha-D-glucopyranose + 2-oxoglutarate <=> dTDP-3-dehydro-6-deoxy-alpha-D-glucopyranose + L-glutamate
- Rhea 31667: dTDP-3-amino-3,6-dideoxy-alpha-D-glucose + 2-oxoglutarate = dTDP-3-dehydro-6-deoxy-alpha-D-glucose + L-glutamate
- ModelSEED rxn04285 (dTDP-3-amino-3,6-dideoxy-alpha-D-glucopyranose:2-oxoglutarate aminotransferase; R06423): L-Glutamate + dTDP-3-oxo-6-deoxy-D-glucose = 2-Oxoglutarate + dTDP-3-amino-3,6-dideoxy-D-glucose
- ModelSEED rxn23191 (dTDP-3-amino-3,6-dideoxy-alpha-D-glucopyranose:2-oxoglutarate aminotransferase; RXN-12810.c; TDP-3-dehydro-6-deoxy-D-glucose 3-aminotransferase; TDP-3-keto-6-deoxy-D-glucose 3-aminotransferase; TylB; dTDP-3-amino-3,6-dideoxy-alpha-D-glucopyranose transaminase; dTDP-3-dehydro-6-deoxy-D-glucose 3-aminotransferase; dTDP-3-keto-6-deoxy-D-glucose 3-aminotransferase): 2-Oxoglutarate + dTDP-3-amino-3,6-dideoxy-alpha-D-glucopyranose = L-Glutamate + dTDP-3-oxo-6-deoxy-alpha-D-glucose
- ModelSEED rxn39717 (dTDP-3-amino-3,6-dideoxy-alpha-D-glucopyranose:2-oxoglutarate aminotransferase): L-Glutamate + dTDP-3-oxo-6-deoxy-alpha-D-glucose = 2-Oxoglutarate + dTDP-3-amino-3,6-dideoxy-D-glucose
